Potential mechanisms underlying the Runx2 induced osteogenesis of bone marrow mesenchymal stem cells.
Potential mechanisms underlying the Runx2 induced osteogenesis of bone marrow mesenchymal stem cells. Jiahai Xu, et al. Am J Transl Res. 2015;7(12):2527-2535. PMC4731654, Figure 2

Notch signaling pathway [], notch ligand on cells binds to Notch receptor on the adjacent cells, and then intracellular NICD is released, translocates into the nucleus, and binds to CSL and MAML to induce the transcriptional expression of Hes, Hey and other genes.

Possible Homo sapiens genes, matched automatically to the figure's text: HES3, HES5, NOTCH1, NOTCH4, HES4, HES7, HES6, CSHL1, NOTCH2, HES2, HES1, NOTCH3
